MIRLET7I: innate immunity interactions
Curated in InnateDB. Organism: Homo sapiens.

- MIRLET7I physically associates with the 3'UTR of IL13 (physical association; MIRLET7I RNA, IL13 DNA). split luciferase complementation, epithelial cell of lung, lung adenocarcinoma cell line, PMID 21616524
- MIRLET7I physically associates with the 3'UTR of IL13 (physical association; MIRLET7I RNA, IL13 DNA). unspecified method, PMID 21616524